Kcnq2, Kcnq3 mouse PMID:24333508
GO-CAM causal activity model. Organism: Mus musculus.
Gene products: Kcnq2, Kcnq3

Activities in causal order:
1. activity of Kcnq3 [PMID 24333508]
   occurs in: axon initial segment [PMID 24333508]
   is causally upstream of or within step 2 (gene expression) [PMID 24333508]
2. gene expression
   input: Kcnq2 [PMID 24333508]; Kcnq3 [PMID 24333508]
3. activity of Kcnq2 [PMID 24333508]
   occurs in: axon initial segment [PMID 24333508]
   is causally upstream of or within step 4 (gene expression) [PMID 24333508]
4. gene expression
   input: Kcnq2 [PMID 24333508]; Kcnq3 [PMID 24333508]
5. activity of Kcnq3 [PMID 24333508]
   is causally upstream of or within step 6 (protein targeting) [PMID 24333508]
6. protein targeting
   Kcnq2/Kcnq3 complex targeting to axon initial segment
7. activity of Kcnq3 [PMID 24333508]
   is causally upstream of or within protein-containing complex assembly [PMID 24333508]
8. protein binding, enabled by Kcnq3 [PMID 24333508]
9. calmodulin binding, enabled by Kcnq3 [PMID 24333508]
10. calmodulin binding, enabled by Kcnq2 [PMID 24333508]
11. protein binding, enabled by Kcnq2 [PMID 24333508]